atrazine degradation III (MetaCyc pathway; reactions matched in BKMS-react)

1. atrazine + H2O = hydroxyatrazine + chloride
   enzyme: atrazine chlorohydrolase (EC 3.8.1.8)
   note: AtzA; natural substrates
   ids: KEGG R05558; MetaCyc 3.8.1.8-RXN; BRENDA BR26144
2. 2-(N-ethylamino)-4-hydroxy-6-(N-isopropylamino)-1,3,5-triazine + H2O = 6-(ethylamino)-1,3,5-triazine-2,4-diol + propan-2-amine
   enzyme: no enzyme assigned; atrazine chlorohydrolase (EC 3.8.1.8)
   note: natural substrates
   ids: MetaCyc RXN-8938; BRENDA BS395418
Gene names in square brackets are Swiss-Prot proteins with that EC number.